SO1415 regulon
Shewanella oneidensis MR-1, RegPrecise 3

Regulator family: TetR
Regulator locus tag: SO_1415
Regulog: SO1415 - Shewanellaceae
Regulator type: Transcription factor
Regulation mode: repressor
Size: 6 genes in 3 operons
Method: comparative genomics reconstruction; positions are relative to the first gene's start codon

Regulated operons:
- SO1415. Site: ATTCGTGAGACGTCTCTTGAAT at -238 (score 6.7). Genes: SO1415 (SO_1415): Transcriptional regulator, TetR family.
- SO1410. Site: ATTCGCGAGTAAAGTCACGAAT at -163 (score 5.8). Genes: SO1410 (SO_1410): periplasmic RmlC-type Cupin domain family protein.
- SO1414-SO1413-SO1412-SO1411. Site: ATTCAAGAGACGTCTCACGAAT at -117 (score 6.7). Genes: SO1414 (SO_1414): Flavocytochrome c flavin subunit; SO1413 (SO_1413): Flavocytochrome c heme subunit; SO1412 (SO_1412): outer membrane beta barrel protein; SO1411 (SO_1411): conserved hypothetical outer membrane protein.
